MNXR95001: 4 hydroxy 2 oxoglutarate mitochondrial transport via diffusion

Reaction: 4-hydroxy-2-oxoglutarate [side 1] = 4-hydroxy-2-oxoglutarate [side 2]
Mass and charge balanced. Transport between compartments.
Compounds:
- 4-hydroxy-2-oxoglutarate (MNXM894; chebi:17742), C5H4O6, charge -2, SMILES O=C([O-])C(=O)CC(O)C(=O)[O-]

The same reaction in each source database:
- BiGG 4H2OGLTtm (4 hydroxy 2 oxoglutarate mitochondrial transport via diffusion): 4 Hydroxy 2 oxoglutarate C5H4O6 [mitochondrion] = 4 Hydroxy 2 oxoglutarate C5H4O6 [cytosol]
- BiGG 4H2OGLTtp (4 hydroxy 2 oxoglutarate peroxisomal transport via diffusion): 4 Hydroxy 2 oxoglutarate C5H4O6 [peroxisome] = 4 Hydroxy 2 oxoglutarate C5H4O6 [cytosol]
- ModelSEED rxn09793 (4-hydroxy-2-oxoglutarate mitochondrial transport via diffusion; 4-hydroxy-2-oxoglutarate transport via diffusion; 4H2OGLTtm): 4-Hydroxy-2-oxoglutarate [inside] = 4-Hydroxy-2-oxoglutarate [outside]
- ModelSEED rxn09868 (4-hydroxy-2-oxoglutarate peroxisomal transport via diffusion; 4-hydroxy-2-oxoglutarate transport via diffusion; 4H2OGLTtp): 4-Hydroxy-2-oxoglutarate [inside] = 4-Hydroxy-2-oxoglutarate [outside]
